Organism: Saccharomyces cerevisiae S288C
Source: CYC2008 curated catalogue

Subunits:
1. SSZ1
2. ZUO1

Method: Reconstituted Complex
References: PMID 11274393

Complex: Ribosome-associated complex (RAC)